C-Peptide
Rattus norvegicus, Comparative Toxicogenomics Database, MeSH D002096

Interactions in context:
- [[valyl-histidyl-threonyl-aspartamide binds to Zinc] results in increased activity of [INS1 protein binds to INS1 protein binds to INS1 protein binds to INS1 protein binds to INS1 protein binds to INS1 protein]] which results in decreased abundance of C-Peptide (PMID 19463741)
